3,3-Bis(4-hydroxyphenyl)pentane
KEGG compound C15206
Also called: 4,4'-(1-Ethylpropane-1,1,-diyl)diphenol

## Properties
- Formula: C17H20O2
- Exact mass: 256.1463
- Mol weight: 256.3395

## Cross-references
- PubChem: 17396203
- ChEBI: 79719
- NIKKAJI: J711.089H
